Curated lipid reactions of one Mycobacterium tuberculosis H37Rv enzyme (SwissLipids):

- (2S)-2-methyltetradecanoyl-CoA => (2R)-2-methyltetradecanoyl-CoA [RHEA:46725]

This is mcr (Alpha-methylacyl-CoA racemase, O06543), Mycobacterium tuberculosis H37Rv.